BDNF (brain derived neurotrophic factor)
Homo sapiens, PhosphoSitePlus regulatory sites

Protein type: Cell development/differentiation; Cytokine; Secreted; Secreted, signal peptide
UniProt: P23560

Modified sites with a known effect (1):
- T62 phosphorylation: GLTSLADtFEHVIEE | process: cell differentiation, induced; transcription, induced | note: increases OPN and BMP2  mRNA expression | PMID 23712400
